fatty acid elongation--saturated

Organisms with evidence: Arabidopsis thaliana
Source: PlantCyc 17.0

Identifier: FASYN-ELONG-PWY
Pathway class: Fatty Acid Biosynthesis

Summary:
The existence of this pathway in Arabidopsis is supported by literature evidence. The computational assignments of enzymes and genes to the pathway remain to be validated. Condensing enzymes, KAS I and KAS II are responsible for the elongation steps from C4 to C16, and from C16 to C18, respectively.

Reactions in order:
1. a 2,3,4-saturated fatty acyl-[acp] + a malonyl-[acp] + H+ => a 3-oxoacyl-[acyl-carrier protein] + CO2 + ACP (EC 2.3.1.179, 2.3.1.41; 3-OXOACYL-ACP-SYNTH-RXN)
   enzyme: 2,3,4-saturated fatty acyl-[acp]:malonyl-[acyl-carrier protein] C-acyltransferase (decarboxylating) [Arabidopsis thaliana], gene not recorded (protein 3-oxoacyl-[acyl-carrier-protein] synthase I, chloroplastic); located in mitochondrial lumen. Note: Plant chloroplasts have three isoforms of ketoacyl-[acp] synthase, encoded by KASI, KASII and KAS III. KAS III is important for the initial condensation, and accepts only uses (C2)-CoA compounds. KAS I is responsible for further chain elongation up to 14-carbon, and thus is responsible for the synthesis of a palmitoyl-[acp]. KAS II condenses a palmitoyl-[acp] with malonyl-ACP to form a stearoyl-[acp]. While KAS I and KAS II use beta-ketoacyl-[acp] as the priming unit, KAS III uses acetyl-CoA. A full length mRNA clone of the KASI gene was obtained, and found to share 89.9% identity to the mature castor bean KAS and 82.6 % amino acid identity to the mature barley KAS12. The transit peptide is 48 amino acid long, followed by a mature polypeptide of 425 amino acids. The gene was deposited at the Plant Gene Register as PGR95-027.
2. a 3-oxoacyl-[acyl-carrier protein] + NADPH + H+ => a (3R)-3-hydroxyacyl-[acyl-carrier protein] + NADP+ (EC 1.1.1.100; 3-OXOACYL-ACP-REDUCT-RXN)
   enzyme: 3-oxoacyl-[acyl-carrier protein] reductase [Arabidopsis thaliana], encoded by AT1G24360; evidence: PMID 1575676. Note: cDNA clones encoding the fatty-acid- biosynthetic enzyme 3-oxoacyl-[acyl-carrier-protein] reductase, chloroplastic were isolated from an Arabidopsis thaliana leaf library. The N-terminal end of the coding region shows features typical of a stromal-targeting plastid-transit peptide. The deduced amino acid sequences have 41% and 55% identity respectively with the nodG-gene product of Rhizobium meliloti, one of the host-specific genes that restrict infectivity of this bacterium to a small range of host plants.
3. a (3R)-3-hydroxyacyl-[acyl-carrier protein] => a trans-2-enoyl-[acyl-carrier protein] + H2O (EC 4.2.1.59; 3-HYDROXYDECANOYL-ACP-DEHYDR-RXN)
   enzyme: 3-hydroxyacyl-ACP dehydratase [Arabidopsis thaliana], encoded by AT2G22230
4. a trans-2-enoyl-[acyl-carrier protein] + NADH + H+ => a 2,3,4-saturated fatty acyl-[acp] + NAD+ (EC 1.3.1.9; ENOYL-ACP-REDUCT-NADH-RXN)
   no enzyme is linked to this step in the database
5. NADPH + a trans-2-enoyl-[acyl-carrier protein] + H+ => a 2,3,4-saturated fatty acyl-[acp] + NADP+ (EC 1.3.1.10, 1.3.1.104, 1.3.1.39; ENOYL-ACP-REDUCT-NADPH-RXN)
   no enzyme is linked to this step in the database
   follows step 3

Genes (2): AT1G24360, AT2G22230
